Translesion synthesis by POLK

Organism: Homo sapiens
Source: Reactome R-HSA-5655862; GO: error-prone translesion synthesis (GO:0042276)

Parent pathway: Translesion synthesis by Y family DNA polymerases bypasses lesions on DNA template

DNA polymerase kappa (POLK) is a Y family DNA polymerase that is most efficient in translesion DNA synthesis (TLS) across oxidation derivatives of DNA bases, such as thymine glycol (Tg) and 8-oxoguanine (OGUA), as well as bulky DNA adducts, such as benzo(a)pyrene diol epoxide guanine adduct (BPDE-G) (Zhang et al. 2000, Fischhaber et al.2002, Avkin et al. 2004, Vasquez-Del Carpio et al. 2009, Yoon et al. 2010, Lior-Hoffmann et al. 2012, Christov et al. 2012, Yoon et al. 2014). POLK carries out TLS by forming a quaternary complex with REV1 and POLZ (REV3L:MAD2L2) at DNA damage sites, where POLK simultaneously binds REV1 and monoubiquitinated PCNA (Ohashi et al. 2009, Haracska, Unk et al. 2002, Bi et al. 2006). POLK and POLZ cooperate in the elongation of nucleotides inserted opposite to lesioned bases by POLK. Similarly to POLZ, POLK has low processivity and is error-prone (Ohashi et al. 2000, Haracska, Prakash et al. 2002, Yoon et al. 2010).
PMID: 20660785, 24648516, 19492058, 19170759, 22772988, 11784855, 11006276, 22721435, 12145297, 12444249, 15475561, 11058110

Steps in order:

1. POLK forms a quaternary complex with REV1 and POLZ on damaged DNA template
DNA polymerase kappa (POLK) forms a quaternary complex with REV1 and the DNA polymerase zeta (POLZ) heterodimer, composed of REV3L and MAD2L2 (REV7), at DNA damage sites (Ohashi et al. 2009, Wojtaszek et al. 2012a, Wojtaszek et al. 2012b, Xie et al. 2012). POLK simultaneously interacts with the C-terminus of REV1 through its RIR (REV1-interacting region) (Ohashi et al. 2009) and with monoubiquitinated PCNA (Haracska et al. 2002, Bi et al. 2006). POLK requires Mg2+ or Mn2+ for its activity. POLK is more catalytically active in the presence of Mn2+, but exhibits higher fidelity in the presence of Mg2+ (Pence et al. 2012)
Inputs: POLK:Mg2+,Mn2+ + POLZ + REV1 + MonoUb:K164-PCNA:RPA:RFC:Tg-DNA Template,OGUA-DNA Template,BPDE-G-DNA Template
Outputs: POLK:REV1:POLZ:MonoUb:K164-PCNA:RPA:RFC:Tg-DNA Template,OGUA-DNA Template,BPDE-G-DNA Template
Compartment: nucleoplasm
Where:
  POLK:Mg2+,Mn2+ = complex of POLK, Mg2+,Mn2+
  Mg2+,Mn2+ = any of Mg2+, Mn2+
  POLZ = complex of REV3L, MAD2L2
  MonoUb:K164-PCNA:RPA:RFC:Tg-DNA Template,OGUA-DNA Template,BPDE-G-DNA Template = complex of MonoUb:K164-PCNA:RPA:RFC, Tg-DNA Template,OGUA-DNA Template,BPDE-G-DNA Template
  MonoUb:K164-PCNA:RPA:RFC = complex of RPA heterotrimer, RFC Heteropentamer, MonoUb:K164-PCNA homotrimer
  RPA heterotrimer = complex of RPA2, RPA1, RPA3
  RFC Heteropentamer = complex of RFC3, RFC1, RFC5, RFC2, RFC4
  MonoUb:K164-PCNA homotrimer = complex of 2 PCNA, MonoUb:K164-PCNA
  MonoUb:K164-PCNA = complex of MonoUb-K164-PCNA, Ubiquitin
  MonoUb-K164-PCNA: with ubiquitinylated lysine at 164
  Ubiquitin = any of RPS27A(1-76), UBA52(1-76), UBB(1-76), UBB(77-152), UBB(153-228), UBC(1-76), UBC(77-152), UBC(153-228), UBC(229-304), UBC(305-380), UBC(381-456), UBC(457-532), UBC(533-608), UBC(609-684)
  Tg-DNA Template,OGUA-DNA Template,BPDE-G-DNA Template = any of BPDE-G-DNA Template, Tg-DNA Template, OGUA-DNA Template
  POLK:REV1:POLZ:MonoUb:K164-PCNA:RPA:RFC:Tg-DNA Template,OGUA-DNA Template,BPDE-G-DNA Template = complex of POLK:Mg2+,Mn2+, POLZ, REV1, MonoUb:K164-PCNA:RPA:RFC:Tg-DNA Template,OGUA-DNA Template,BPDE-G-DNA Template
PMID: 19170759, 23143872, 20952260, 16611994, 11784855, 22700975, 22859295
Follows, from another pathway: RAD18:UBE2B or RBX1:CUL4:DDB1:DTL monoubiquitinates PCNA (in Recognition of DNA damage by PCNA-containing replication complex)
Next: step 2

2. POLK incorporates dNMP opposite to damaged DNA base
DNA polymerase kappa (POLK) is the most efficient in incorporation of nucleotides opposite to oxidation derivatives of DNA bases, such as thymine glycol (Tg) and 8-oxoguanine (OGUA). POLK preferentially incorporates dAMP opposite both Tg and OGUA, resulting in error-free translesion DNA synthesis (TLS) across Tg lesions (Fischhaber et al. 2002, Yoon et al. 2010, Yoon et al. 2014) and frequent G:C -> T:A transversions at OGUA lesions (Zhang et al. 2000, Vasquez-Del Carpio et al. 2009). POLK is also efficient in TLS across bulky DNA adducts, such as the smoking-related benzo(a)pyrene diol epoxide guanine adduct (BPDE-G) (Everson et al. 1986), and it correctly incorporates dCMP opposite to BPDE-G (Zhang et al. 2000, Avkin et al. 2004, Lior-Hoffmann et al. 2012, Christov et al. 2012). POLK is incapable of TLS across thymine-thymine dimers (Ohashi et al. 2000) and shows a very low efficiency in TLS across AP sites, where it mainly causes single base deletions (-1 frameshifts) through template-primer misalignment (Ohashi et al. 2000, Wolfle et al. 2003).
Inputs: POLK:REV1:POLZ:MonoUb:K164-PCNA:RPA:RFC:Tg-DNA Template,OGUA-DNA Template,BPDE-G-DNA Template + dNTP
Outputs: PPi + POLK:REV1:POLZ:MonoUb:K164-PCNA:RPA:RFC:(Tg:A)-DNA Template,(OGUA:A)-DNA Template,(BPDE-G:C)-DNA Template
Compartment: nucleoplasm
Catalyst: POLK:REV1:POLZ:MonoUb:K164-PCNA:RPA:RFC:Tg-DNA Template,OGUA-DNA Template,BPDE-G-DNA Template, DNA-directed DNA polymerase activity (active unit: POLK:Mg2+,Mn2+) (EC 2.7.7.7)
Where:
  dNTP = 2'-deoxyribonucleoside triphosphate
  POLK:REV1:POLZ:MonoUb:K164-PCNA:RPA:RFC:(Tg:A)-DNA Template,(OGUA:A)-DNA Template,(BPDE-G:C)-DNA Template = complex of POLK:Mg2+,Mn2+, MonoUb:K164-PCNA:RPA:RFC:(Tg:A)-DNA Template,(OGUA:A)-DNA Template,(BPDE-G:C)-DNA Template, POLZ, REV1
  MonoUb:K164-PCNA:RPA:RFC:(Tg:A)-DNA Template,(OGUA:A)-DNA Template,(BPDE-G:C)-DNA Template = complex of (Tg:A)-DNA Template,(OGUA:A)-DNA Template,(BPDE-G:C)-DNA Template, MonoUb:K164-PCNA:RPA:RFC
  (Tg:A)-DNA Template,(OGUA:A)-DNA Template,(BPDE-G:C)-DNA Template = any of (BPDE-G:C)-DNA Template, (OGUA:A)-DNA Template, (Tg:A)-DNA Template
PMID: 20660785, 24648516, 19492058, 3941892, 22772988, 10887153, 22721435, 12145297, 15475561, 11058110, 12952891
Next: step 3

3. POLK and POLZ cooperate in elongation of mispaired primer termini
DNA polymerase kappa (POLK) can elongate mispaired primer termini generated when an incorrect nucleotide is incorporated opposite a damaged DNA base either by POLK or by another translesion DNA synthesis (TLS) polymerase (Haracska et al. 2002, Carlson et al. 2006). POLK can processively synthesize polynucleotide chains that are usually not more than 20 nucleotides long, generating single base substitutions at a rate of 7/1000 and single base deletions at a rate of 3/1000 (Ohashi et al. 2000). POLK and POLZ can cooperate in the elongation of nucleotides inserted opposite to lesioned bases by POLK (Yoon et al. 2010, Wojtaszek et al. 2012a, Wojtaszek et al. 2012b, Xie et al. 2012, Yoon et al. 2014)
Inputs: POLK:REV1:POLZ:MonoUb:K164-PCNA:RPA:RFC:(Tg:A)-DNA Template,(OGUA:A)-DNA Template,(BPDE-G:C)-DNA Template + 10 dNTP
Outputs: 10 PPi + POLZ + POLK:MonoUb:K164-PCNA:RPA:RFC:(Tg:A-mispaireddNMPs)-DNA Template,(OGUA:A-mispaireddNMPs)-DNA Template,(BPDE-G:C-mispaireddNMPs)-DNA Template + REV1
Compartment: nucleoplasm
Catalyst: POLK:REV1:POLZ:MonoUb:K164-PCNA:RPA:RFC:(Tg:A)-DNA Template,(OGUA:A)-DNA Template,(BPDE-G:C)-DNA Template, DNA-directed DNA polymerase activity (EC 2.7.7.7)
Where:
  POLK:MonoUb:K164-PCNA:RPA:RFC:(Tg:A-mispaireddNMPs)-DNA Template,(OGUA:A-mispaireddNMPs)-DNA Template,(BPDE-G:C-mispaireddNMPs)-DNA Template = complex of POLK:Mg2+,Mn2+, MonoUb:K164-PCNA:RPA:RFC:(Tg:A-mispaireddNMPs)-DNA Template,(OGUA:A-mispaireddNMPs)-DNA Template,(BPDE-G:C-mispaireddNMPs)-DNA Template
  MonoUb:K164-PCNA:RPA:RFC:(Tg:A-mispaireddNMPs)-DNA Template,(OGUA:A-mispaireddNMPs)-DNA Template,(BPDE-G:C-mispaireddNMPs)-DNA Template = complex of (Tg:A-mispaireddNMPs)-DNA Template,(OGUA:A-mispaireddNMPs)-DNA Template,(BPDE-G:C-mispaireddNMPs)-DNA Template, MonoUb:K164-PCNA:RPA:RFC
  (Tg:A-mispaireddNMPs)-DNA Template,(OGUA:A-mispaireddNMPs)-DNA Template,(BPDE-G:C-mispaireddNMPs)-DNA Template = any of (BPDE-G:C-mispaireddNMPs)-DNA Template, (OGUA:A-mispaireddNMPs)-DNA Template, (Tg:A-mispaireddNMPs)-DNA Template
PMID: 23143872, 17043239, 11006276, 12444249, 22700975, 22859295
Leads on, in another pathway, to: TRIM25 binds monoUb:164-PCNA (in Termination of translesion DNA synthesis); Termination of translesion DNA synthesis

Genes (17): MAD2L2, PCNA, POLK, REV1, REV3L, RFC1, RFC2, RFC3, RFC4, RFC5, RPA1, RPA2, RPA3, RPS27A, UBA52, UBB, UBC